Streptozocin (part 19 of 25)
Rattus norvegicus, Comparative Toxicogenomics Database, MeSH D013311

- Streptozocin affects lipid catabolic process, in Testis (PMID 31696645)
- Streptozocin affects lipid catabolic process, in Brain (PMID 31833155)
- Streptozocin affects lipid catabolic process, in Retina (PMID 32202043, 32662907)
- Streptozocin affects lipid catabolic process, in Serum (PMID 29181404, 33639173)
- Streptozocin affects lipid catabolic process, in Pancreas (PMID 29233026, 32710900, 33724628)
- Streptozocin affects lipid catabolic process, in Kidney (PMID 30847815, 33639173)
- Streptozocin affects lipid catabolic process, in Plasma (PMID 33724628)
- Streptozocin affects lipid catabolic process, in Hippocampus (PMID 34352274)
- Streptozocin affects lipid catabolic process, in Liver (PMID 34477272)
- Streptozocin affects lipid catabolic process, in Skin (PMID 34414639)
- [Streptozocin affects lipid catabolic process] which results in increased abundance of Lipid Peroxides, in Plasma (PMID 33724628)
- [Streptozocin affects lipid catabolic process] which results in increased abundance of Lipid Peroxides, in Pancreas (PMID 33724628)
- [Streptozocin affects lipid catabolic process] which results in increased abundance of Lipid Peroxides, in Hippocampus (PMID 34352274)
- [Streptozocin affects lipid catabolic process] which results in increased abundance of Malondialdehyde, in Testis (PMID 31696645)
- [Streptozocin affects lipid catabolic process] which results in increased abundance of Malondialdehyde, in Brain (PMID 31833155)
- [Streptozocin affects lipid catabolic process] which results in increased abundance of Malondialdehyde, in Retina (PMID 32202043, 32662907)
- [Streptozocin affects lipid catabolic process] which results in increased abundance of Malondialdehyde, in Serum (PMID 29181404, 33639173)
- [Streptozocin affects lipid catabolic process] which results in increased abundance of Malondialdehyde, in Pancreas (PMID 29233026, 32710900)
- [Streptozocin affects lipid catabolic process] which results in increased abundance of Malondialdehyde, in Kidney (PMID 30847815, 33639173)
- [Streptozocin affects lipid catabolic process] which results in increased abundance of Malondialdehyde, in Liver (PMID 34477272)
- [Streptozocin affects lipid catabolic process] which results in increased abundance of Malondialdehyde, in Skin (PMID 34414639)
- [Streptozocin affects lipid catabolic process] which results in increased abundance of Thiobarbituric Acid Reactive Substances, in Plasma (PMID 33724628)
- [Streptozocin affects lipid catabolic process] which results in increased abundance of Thiobarbituric Acid Reactive Substances, in Pancreas (PMID 33724628)
- [Streptozocin co-treated with Dietary Fats] affects lipid catabolic process, in Kidney (PMID 29441829)
- [[Streptozocin co-treated with Dietary Fats] affects lipid catabolic process] which results in increased abundance of Malondialdehyde, in Kidney (PMID 29441829)
- [Streptozocin co-treated with Dietary Fats] results in increased lipid catabolic process, in Kidney (PMID 26341651)
- [Streptozocin co-treated with Fructose] affects lipid catabolic process, in Plasma (PMID 34656705)
- [Streptozocin co-treated with Fructose] affects lipid catabolic process, in Hypothalamus (PMID 34656705)
- [Streptozocin co-treated with Fructose] affects lipid catabolic process, in Pituitary Gland (PMID 34656705)
- [Streptozocin co-treated with Fructose] affects lipid catabolic process, in Ovary (PMID 34656705)
- [[Streptozocin co-treated with Fructose] affects lipid catabolic process] which results in increased abundance of Malondialdehyde, in Plasma (PMID 34656705)
- [[Streptozocin co-treated with Fructose] affects lipid catabolic process] which results in increased abundance of Malondialdehyde, in Hypothalamus (PMID 34656705)
- [[Streptozocin co-treated with Fructose] affects lipid catabolic process] which results in increased abundance of Malondialdehyde, in Pituitary Gland (PMID 34656705)
- [[Streptozocin co-treated with Fructose] affects lipid catabolic process] which results in increased abundance of Malondialdehyde, in Ovary (PMID 34656705)
- [Streptozocin co-treated with Niacinamide co-treated with Dronabinol] results in increased lipid catabolic process, in Kidney (PMID 31081965)
- [[Streptozocin co-treated with Niacinamide co-treated with Dronabinol] results in increased lipid catabolic process] which results in increased abundance of Lipid Peroxides, in Kidney (PMID 31081965)
- [[Streptozocin co-treated with Niacinamide co-treated with Dronabinol] results in increased lipid catabolic process] which results in increased abundance of Malondialdehyde, in Kidney (PMID 31081965)
- [Streptozocin co-treated with Niacinamide] results in increased lipid catabolic process, in Blood (PMID 23406761)
- [Streptozocin co-treated with Niacinamide] results in increased lipid catabolic process, in Retina (PMID 23406761)
- [Streptozocin co-treated with Niacinamide] results in increased lipid catabolic process, in Liver (PMID 29247773)
- [Streptozocin co-treated with Niacinamide] results in increased lipid catabolic process, in Kidney (PMID 31081965)
- [[Streptozocin co-treated with Niacinamide] results in increased lipid catabolic process] which results in increased abundance of Lipid Peroxides, in Kidney (PMID 31081965)
- [[Streptozocin co-treated with Niacinamide] results in increased lipid catabolic process] which results in increased abundance of Malondialdehyde, in Kidney (PMID 31081965)
- Streptozocin promotes the reaction [Dietary Fats results in increased lipid catabolic process], in Serum (PMID 30927557)
- Streptozocin promotes the reaction [Dietary Fats results in increased lipid catabolic process], in Liver (PMID 30927557)
- Streptozocin promotes the reaction [Epinephrine results in increased lipid catabolic process], in Adipocytes (PMID 12234117)
- Streptozocin results in increased lipid catabolic process, in Adipose Tissue, Brown (PMID 3277624)
- Streptozocin results in increased lipid catabolic process, in Adipocytes (PMID 12234117)
- Streptozocin results in increased lipid catabolic process, in Pancreas (PMID 25541178, 26748309, 29223569)
- Streptozocin results in increased lipid catabolic process, in Heart (PMID 22675305)
- Streptozocin results in increased lipid catabolic process, in Kidney (PMID 15053821, 22116744, 25617480)
- Streptozocin results in increased lipid catabolic process, in Cerebral Cortex, Mitochondria (PMID 22940631)
- Streptozocin results in increased lipid catabolic process, in Pancreas, Cell Line (PMID 21799698)
- Streptozocin results in increased lipid catabolic process, in Plasma (PMID 26748309)
- Streptozocin results in increased lipid catabolic process, in Liver (PMID 11424224, 25905778, 30144451)
- Streptozocin results in increased lipid catabolic process, in Testis (PMID 26499206)
- Streptozocin results in increased lipid catabolic process, in Penis (PMID 21664865)
- Streptozocin results in increased lipid catabolic process, in Aorta (PMID 26690102)
- Streptozocin results in increased lipid catabolic process, in Lens, Crystalline (PMID 30958922)
- Streptozocin results in increased lipid catabolic process, in Intestine, Small (PMID 31009641)
- Streptozocin results in increased lipid catabolic process, in Hippocampus, Mitochondria (PMID 31029786)
- sulforaphane inhibits the reaction [Streptozocin results in increased lipid catabolic process], in Kidney (PMID 31173751)
- Warfarin inhibits the reaction [[Dietary Fats co-treated with Streptozocin] results in increased lipid catabolic process], in Heart (PMID 27488359)
- Zinc inhibits the reaction [Streptozocin results in increased lipid catabolic process], in Intestine, Small (PMID 31009641)
- 7,3'-dihydroxy-4'-methoxyisoflavone inhibits the reaction [[Dietary Fats co-treated with Streptozocin] results in increased lipid droplet formation], in Kidney Tubules, Proximal, Epithelial Cells (PMID 31726037)
- crocin inhibits the reaction [[Streptozocin co-treated with Dietary Fats] results in increased lipid droplet formation], in Hepatocytes (PMID 33021114)
- crocin promotes the reaction [Quercetin inhibits the reaction [[Streptozocin co-treated with Dietary Fats] results in increased lipid droplet formation]], in Hepatocytes (PMID 33021114)
- [Dietary Fats co-treated with Streptozocin] results in increased lipid droplet formation, in Kidney Tubules, Proximal, Epithelial Cells (PMID 31726037)
- [Dietary Fats co-treated with Streptozocin] results in increased lipid droplet formation, in Liver (PMID 35786680)
- Metformin inhibits the reaction [[Streptozocin co-treated with Dietary Fats] results in increased lipid droplet formation], in Hepatocytes (PMID 33021114)
- nuciferine inhibits the reaction [Streptozocin results in increased lipid droplet formation], in Hepatocytes (PMID 33817209)
- Quercetin inhibits the reaction [[Streptozocin co-treated with Dietary Fats] results in increased lipid droplet formation], in Hepatocytes (PMID 33021114)
- Quercetin promotes the reaction [crocin inhibits the reaction [[Streptozocin co-treated with Dietary Fats] results in increased lipid droplet formation]], in Hepatocytes (PMID 33021114)
- [Streptozocin co-treated with Dietary Fats] results in increased lipid droplet formation, in Hepatocytes (PMID 33021114)
- Streptozocin results in increased lipid droplet formation, in Hepatocytes (PMID 33817209)
- Allopurinol inhibits the reaction [Streptozocin results in decreased lipid homeostasis], in Serum (PMID 23647015)
- Allopurinol inhibits the reaction [Streptozocin results in decreased lipid homeostasis], in Liver (PMID 23647015)
- Allopurinol inhibits the reaction [[Streptozocin results in decreased lipid homeostasis] which results in increased abundance of Cholesterol], in Liver (PMID 23647015)
- Allopurinol inhibits the reaction [[Streptozocin results in decreased lipid homeostasis] which results in increased abundance of Fatty Acids, Nonesterified], in Serum (PMID 23647015)
- Allopurinol inhibits the reaction [[Streptozocin results in decreased lipid homeostasis] which results in increased abundance of Fatty Acids, Nonesterified], in Liver (PMID 23647015)
- Allopurinol inhibits the reaction [[Streptozocin results in decreased lipid homeostasis] which results in increased abundance of Triglycerides], in Liver (PMID 23647015)
- Quercetin inhibits the reaction [Streptozocin results in decreased lipid homeostasis], in Serum (PMID 23647015)
- Quercetin inhibits the reaction [Streptozocin results in decreased lipid homeostasis], in Liver (PMID 23647015)
- Quercetin inhibits the reaction [[Streptozocin results in decreased lipid homeostasis] which results in increased abundance of Cholesterol], in Serum (PMID 23647015)
- Quercetin inhibits the reaction [[Streptozocin results in decreased lipid homeostasis] which results in increased abundance of Cholesterol], in Liver (PMID 23647015)
- Quercetin inhibits the reaction [[Streptozocin results in decreased lipid homeostasis] which results in increased abundance of Fatty Acids, Nonesterified], in Serum (PMID 23647015)
- Quercetin inhibits the reaction [[Streptozocin results in decreased lipid homeostasis] which results in increased abundance of Fatty Acids, Nonesterified], in Liver (PMID 23647015)
- Quercetin inhibits the reaction [[Streptozocin results in decreased lipid homeostasis] which results in increased abundance of Triglycerides], in Serum (PMID 23647015)
- Quercetin inhibits the reaction [[Streptozocin results in decreased lipid homeostasis] which results in increased abundance of Triglycerides], in Liver (PMID 23647015)
- Streptozocin results in decreased lipid homeostasis, in Serum (PMID 23647015)
- Streptozocin results in decreased lipid homeostasis, in Liver (PMID 23647015)
- [Streptozocin results in decreased lipid homeostasis] which results in increased abundance of Cholesterol, in Serum (PMID 23647015)
- [Streptozocin results in decreased lipid homeostasis] which results in increased abundance of Cholesterol, in Liver (PMID 23647015)
- [Streptozocin results in decreased lipid homeostasis] which results in increased abundance of Fatty Acids, Nonesterified, in Serum (PMID 23647015)
- [Streptozocin results in decreased lipid homeostasis] which results in increased abundance of Fatty Acids, Nonesterified, in Liver (PMID 23647015)
- [Streptozocin results in decreased lipid homeostasis] which results in increased abundance of Triglycerides, in Serum (PMID 23647015)
- [Streptozocin results in decreased lipid homeostasis] which results in increased abundance of Triglycerides, in Liver (PMID 23647015)
- 1,3-dimethoxy-5-methyl-2-(3-methyl-6-(1-methylethenyl)-2-cyclohexen-1-yl)benzene inhibits the reaction [4-(3-3,4-p-menthadien-(1,8)-yl)olivetol inhibits the reaction [Streptozocin results in increased lipid oxidation]], in Myocardium (PMID 29274332)
- 1,3-dimethoxy-5-methyl-2-(3-methyl-6-(1-methylethenyl)-2-cyclohexen-1-yl)benzene inhibits the reaction [4-(3-3,4-p-menthadien-(1,8)-yl)olivetol inhibits the reaction [[Streptozocin results in increased lipid oxidation] which results in increased abundance of Malondialdehyde]], in Myocardium (PMID 29274332)
- 3,3',4,5'-tetrahydroxystilbene inhibits the reaction [Streptozocin results in increased lipid oxidation], in Serum (PMID 31323227)
- 3,3',4,5'-tetrahydroxystilbene inhibits the reaction [Streptozocin results in increased lipid oxidation], in Heart (PMID 31323227)
- 3,3',4,5'-tetrahydroxystilbene inhibits the reaction [[Streptozocin results in increased lipid oxidation] which results in increased abundance of Malondialdehyde], in Serum (PMID 31323227)
- 3,3',4,5'-tetrahydroxystilbene inhibits the reaction [[Streptozocin results in increased lipid oxidation] which results in increased abundance of Malondialdehyde], in Heart (PMID 31323227)
- 4-(3-3,4-p-menthadien-(1,8)-yl)olivetol inhibits the reaction [Streptozocin results in increased lipid oxidation], in Myocardium (PMID 29274332)
- 4-(3-3,4-p-menthadien-(1,8)-yl)olivetol inhibits the reaction [[Streptozocin results in increased lipid oxidation] which results in increased abundance of Malondialdehyde], in Myocardium (PMID 29274332)
- 5,3'-dihydroxy-3,6,7,4',5'-pentamethoxyflavone inhibits the reaction [Streptozocin results in increased lipid oxidation], in Retina (PMID 25986969)
- asiatic acid inhibits the reaction [[Streptozocin affects lipid oxidation] which results in increased abundance of Lipid Peroxides], in Plasma (PMID 26286522)
- asiatic acid inhibits the reaction [[Streptozocin affects lipid oxidation] which results in increased abundance of Thiobarbituric Acid Reactive Substances], in Plasma (PMID 26286522)
- Atorvastatin inhibits the reaction [Streptozocin results in increased lipid oxidation], in Eye (PMID 30657622)
- Atorvastatin inhibits the reaction [[Streptozocin results in increased lipid oxidation] which results in increased abundance of Thiobarbituric Acid Reactive Substances], in Eye (PMID 30657622)
- dapagliflozin inhibits the reaction [[Streptozocin co-treated with Fructose] results in increased lipid oxidation], in Kidney (PMID 30551545)
- dapagliflozin inhibits the reaction [[[Streptozocin co-treated with Fructose] results in increased lipid oxidation] which results in increased abundance of Malondialdehyde], in Kidney (PMID 30551545)
- dapagliflozin inhibits the reaction [[Streptozocin results in increased lipid oxidation] which results in increased abundance of Malondialdehyde], in Serum (PMID 37352119)
- [Dietary Fats co-treated with Streptozocin] results in increased lipid oxidation, in Plasma (PMID 36169646)
- [[Dietary Fats co-treated with Streptozocin] results in increased lipid oxidation] which results in increased abundance of Lipid Peroxides, in Plasma (PMID 36169646)
- [[Dietary Fats co-treated with Streptozocin] results in increased lipid oxidation] which results in increased abundance of Thiobarbituric Acid Reactive Substances, in Plasma (PMID 36169646)
- Ellagic Acid inhibits the reaction [[Streptozocin results in increased lipid oxidation] which results in increased abundance of Malondialdehyde], in Kidney (PMID 34661493)
- Enalapril inhibits the reaction [Streptozocin results in increased lipid oxidation], in Heart (PMID 21416479)
- Enalapril inhibits the reaction [Streptozocin results in increased lipid oxidation], in Liver (PMID 21416479)
- Enalapril inhibits the reaction [Streptozocin results in increased lipid oxidation], in Kidney (PMID 21416479)
- Enalapril inhibits the reaction [[Streptozocin results in increased lipid oxidation] which results in increased abundance of Malondialdehyde], in Heart (PMID 21416479)
- Enalapril inhibits the reaction [[Streptozocin results in increased lipid oxidation] which results in increased abundance of Malondialdehyde], in Liver (PMID 21416479)
- Enalapril inhibits the reaction [[Streptozocin results in increased lipid oxidation] which results in increased abundance of Malondialdehyde], in Kidney (PMID 21416479)
- fenugreek seed meal inhibits the reaction [Streptozocin results in increased lipid oxidation], in Kidney Glomerulus (PMID 25057273)
- fenugreek seed meal inhibits the reaction [[Streptozocin results in increased lipid oxidation] which results in increased abundance of Malondialdehyde], in Kidney Glomerulus (PMID 25057273)
- [Fructose co-treated with Streptozocin] results in increased lipid oxidation, in Testis (PMID 33823243)
- [[Fructose co-treated with Streptozocin] results in increased lipid oxidation] which results in increased abundance of Malondialdehyde, in Testis (PMID 33823243)
- geraniol inhibits the reaction [Streptozocin results in increased lipid oxidation], in Sciatic Nerve, Cytosol (PMID 24752916)
- geraniol inhibits the reaction [Streptozocin results in increased lipid oxidation], in Neocortex (PMID 24752916)
- geraniol inhibits the reaction [Streptozocin results in increased lipid oxidation], in Cerebellum (PMID 24752916)
- geraniol inhibits the reaction [Streptozocin results in increased lipid oxidation], in Hippocampus (PMID 24752916)
- geraniol inhibits the reaction [Streptozocin results in increased lipid oxidation], in Corpus Striatum, Mitochondria (PMID 24752916)
- geraniol inhibits the reaction [Streptozocin results in increased lipid oxidation], in Urine (PMID 28178614)
- geraniol inhibits the reaction [Streptozocin results in increased lipid oxidation], in Prostate (PMID 28904557)
- geraniol inhibits the reaction [[Streptozocin results in increased lipid oxidation] which results in increased abundance of 8-epi-prostaglandin F2alpha], in Urine (PMID 28178614)
- geraniol inhibits the reaction [[Streptozocin results in increased lipid oxidation] which results in increased abundance of Malondialdehyde], in Sciatic Nerve, Cytosol (PMID 24752916)
- geraniol inhibits the reaction [[Streptozocin results in increased lipid oxidation] which results in increased abundance of Malondialdehyde], in Neocortex (PMID 24752916)
- geraniol inhibits the reaction [[Streptozocin results in increased lipid oxidation] which results in increased abundance of Malondialdehyde], in Cerebellum (PMID 24752916)
- geraniol inhibits the reaction [[Streptozocin results in increased lipid oxidation] which results in increased abundance of Malondialdehyde], in Hippocampus (PMID 24752916)
- geraniol inhibits the reaction [[Streptozocin results in increased lipid oxidation] which results in increased abundance of Malondialdehyde], in Corpus Striatum, Mitochondria (PMID 24752916)
- geraniol inhibits the reaction [[Streptozocin results in increased lipid oxidation] which results in increased abundance of Malondialdehyde], in Prostate (PMID 28904557)
- gingerol inhibits the reaction [Streptozocin results in increased lipid oxidation], in Prostate (PMID 28904557)
- gingerol inhibits the reaction [[Streptozocin results in increased lipid oxidation] which results in increased abundance of Malondialdehyde], in Prostate (PMID 28904557)
- Glyburide inhibits the reaction [[Streptozocin affects lipid oxidation] which results in increased abundance of Lipid Peroxides], in Plasma (PMID 26286522)
- Glyburide inhibits the reaction [[Streptozocin affects lipid oxidation] which results in increased abundance of Thiobarbituric Acid Reactive Substances], in Plasma (PMID 26286522)
- idebenone inhibits the reaction [Streptozocin results in increased lipid oxidation], in Heart (PMID 28648635)
- idebenone inhibits the reaction [[Streptozocin results in increased lipid oxidation] which results in increased abundance of Thiobarbituric Acid Reactive Substances], in Heart (PMID 28648635)
- Melatonin inhibits the reaction [Streptozocin results in increased lipid oxidation], in Liver (PMID 26286521)
- Melatonin inhibits the reaction [[Streptozocin results in increased lipid oxidation] which results in increased abundance of Malondialdehyde], in Liver (PMID 26286521)
- Metformin inhibits the reaction [[Fructose co-treated with Streptozocin] results in increased lipid oxidation], in Testis (PMID 33823243)
- Metformin inhibits the reaction [[[Fructose co-treated with Streptozocin] results in increased lipid oxidation] which results in increased abundance of Malondialdehyde], in Testis (PMID 33823243)
- Metformin inhibits the reaction [[Streptozocin affects lipid oxidation] which results in increased abundance of Thiobarbituric Acid Reactive Substances], in Brain (PMID 35414346)
- Metformin inhibits the reaction [[Streptozocin co-treated with Fructose] results in increased lipid oxidation], in Kidney (PMID 30551545)
- Metformin inhibits the reaction [[[Streptozocin co-treated with Fructose] results in increased lipid oxidation] which results in increased abundance of Malondialdehyde], in Kidney (PMID 30551545)
- Metformin inhibits the reaction [[Streptozocin results in increased lipid oxidation] which results in increased abundance of Malondialdehyde], in Kidney (PMID 38602238)
- morin inhibits the reaction [[Streptozocin affects lipid oxidation] which results in increased abundance of Thiobarbituric Acid Reactive Substances], in Brain (PMID 35414346)
- nerolidol inhibits the reaction [[[Dietary Fats co-treated with Streptozocin] results in increased lipid oxidation] which results in increased abundance of Lipid Peroxides], in Plasma (PMID 36169646)
- nerolidol inhibits the reaction [[[Dietary Fats co-treated with Streptozocin] results in increased lipid oxidation] which results in increased abundance of Thiobarbituric Acid Reactive Substances], in Plasma (PMID 36169646)
- notoginsenoside R1 inhibits the reaction [Streptozocin results in increased lipid oxidation], in Serum (PMID 25503068)
- notoginsenoside R1 inhibits the reaction [Streptozocin results in increased lipid oxidation], in Kidney Cortex (PMID 25503068)
- Phosphocreatine inhibits the reaction [Streptozocin results in increased lipid oxidation], in Pancreas (PMID 34455488)
- Phosphocreatine inhibits the reaction [[Streptozocin results in increased lipid oxidation] which results in increased abundance of Malondialdehyde], in Pancreas (PMID 34455488)
- Quercetin inhibits the reaction [Streptozocin results in increased lipid oxidation], in Liver (PMID 16177186, 26286521)
- Quercetin inhibits the reaction [[Streptozocin results in increased lipid oxidation] which results in increased abundance of Malondialdehyde], in Liver (PMID 26286521)
- Quercetin inhibits the reaction [[Streptozocin results in increased lipid oxidation] which results in increased abundance of Thiobarbituric Acid Reactive Substances], in Liver (PMID 16177186)
- Resveratrol inhibits the reaction [Streptozocin results in increased lipid oxidation], in Liver (PMID 26286521)
- Resveratrol inhibits the reaction [Streptozocin results in increased lipid oxidation], in Kidney (PMID 22733486, 24413998)
- Resveratrol inhibits the reaction [[Streptozocin results in increased lipid oxidation] which results in increased abundance of Malondialdehyde], in Liver (PMID 26286521)
- Resveratrol inhibits the reaction [[Streptozocin results in increased lipid oxidation] which results in increased abundance of Malondialdehyde], in Kidney (PMID 22733486, 24413998)
- [sinapinic acid co-treated with Ellagic Acid] inhibits the reaction [[Streptozocin results in increased lipid oxidation] which results in increased abundance of Malondialdehyde], in Kidney (PMID 34661493)
- sinapinic acid inhibits the reaction [[Streptozocin results in increased lipid oxidation] which results in increased abundance of Malondialdehyde], in Kidney (PMID 34661493)
- Sodium Glutamate promotes the reaction [[Streptozocin results in increased lipid oxidation] which results in increased abundance of Malondialdehyde], in Pancreas (PMID 38084638)
- Streptozocin affects lipid oxidation, in Brain (PMID 35414346)
- Streptozocin affects lipid oxidation, in Kidney (PMID 34039237)
- Streptozocin affects lipid oxidation, in Plasma (PMID 26286522)
- [Streptozocin affects lipid oxidation] which results in increased abundance of Lipid Peroxides, in Plasma (PMID 26286522)
- [Streptozocin affects lipid oxidation] which results in increased abundance of Malondialdehyde, in Kidney (PMID 34039237)
- [Streptozocin affects lipid oxidation] which results in increased abundance of Thiobarbituric Acid Reactive Substances, in Brain (PMID 35414346)
- [Streptozocin affects lipid oxidation] which results in increased abundance of Thiobarbituric Acid Reactive Substances, in Plasma (PMID 26286522)
- [Streptozocin co-treated with Fructose] results in increased lipid oxidation, in Kidney (PMID 30551545)
- [[Streptozocin co-treated with Fructose] results in increased lipid oxidation] which results in increased abundance of Malondialdehyde, in Kidney (PMID 30551545)
- Streptozocin promotes the reaction [[Oxygen deficiency co-treated with Blood Glucose deficiency] results in increased lipid oxidation], in Myocytes, Cardiac (PMID 30611788)
- Streptozocin promotes the reaction [[[Oxygen deficiency co-treated with Blood Glucose deficiency] results in increased lipid oxidation] which results in increased abundance of Malondialdehyde], in Myocytes, Cardiac (PMID 30611788)
- Streptozocin results in increased lipid oxidation, in Retina (PMID 25986969)
- Streptozocin results in increased lipid oxidation, in Serum (PMID 25503068, 31323227, 37352119)
- Streptozocin results in increased lipid oxidation, in Kidney Cortex (PMID 25503068)
- Streptozocin results in increased lipid oxidation, in Kidney Glomerulus (PMID 25057273)
- Streptozocin results in increased lipid oxidation, in Heart (PMID 21416479, 28648635, 31323227)
- Streptozocin results in increased lipid oxidation, in Liver (PMID 16177186, 21416479, 26286521)
- Streptozocin results in increased lipid oxidation, in Kidney (PMID 21416479, 22733486, 24413998)
- Streptozocin results in increased lipid oxidation, in Eye (PMID 30657622)
- Streptozocin results in increased lipid oxidation, in Brain (PMID 30657622, 37354076)
- Streptozocin results in increased lipid oxidation, in Sciatic Nerve, Cytosol (PMID 24752916)
- Streptozocin results in increased lipid oxidation, in Neocortex (PMID 24752916)
- Streptozocin results in increased lipid oxidation, in Cerebellum (PMID 24752916, 37354076)
- Streptozocin results in increased lipid oxidation, in Corpus Striatum (PMID 24752916)
- Streptozocin results in increased lipid oxidation, in Hippocampus (PMID 24752916)
- Streptozocin results in increased lipid oxidation, in Urine (PMID 28178614)
- Streptozocin results in increased lipid oxidation, in Prostate (PMID 28904557)
- Streptozocin results in increased lipid oxidation, in Myocardium (PMID 29274332)
- Streptozocin results in increased lipid oxidation, in Pancreas (PMID 34455488, 38084638)
- [Streptozocin results in increased lipid oxidation] which results in increased abundance of 8-epi-prostaglandin F2alpha, in Urine (PMID 28178614)
- [Streptozocin results in increased lipid oxidation] which results in increased abundance of Malondialdehyde, in Kidney Glomerulus (PMID 25057273)
- [Streptozocin results in increased lipid oxidation] which results in increased abundance of Malondialdehyde, in Heart (PMID 21416479, 31323227)
- [Streptozocin results in increased lipid oxidation] which results in increased abundance of Malondialdehyde, in Liver (PMID 21416479, 26286521)
- [Streptozocin results in increased lipid oxidation] which results in increased abundance of Malondialdehyde, in Kidney (PMID 21416479, 22733486, 24413998)
- [Streptozocin results in increased lipid oxidation] which results in increased abundance of Malondialdehyde, in Sciatic Nerve, Cytosol (PMID 24752916)
- [Streptozocin results in increased lipid oxidation] which results in increased abundance of Malondialdehyde, in Neocortex (PMID 24752916)
- [Streptozocin results in increased lipid oxidation] which results in increased abundance of Malondialdehyde, in Cerebellum (PMID 24752916, 37354076)
- [Streptozocin results in increased lipid oxidation] which results in increased abundance of Malondialdehyde, in Corpus Striatum (PMID 24752916)
- [Streptozocin results in increased lipid oxidation] which results in increased abundance of Malondialdehyde, in Hippocampus (PMID 24752916)
- [Streptozocin results in increased lipid oxidation] which results in increased abundance of Malondialdehyde, in Prostate (PMID 28904557)
- [Streptozocin results in increased lipid oxidation] which results in increased abundance of Malondialdehyde, in Serum (PMID 31323227, 37352119)
- [Streptozocin results in increased lipid oxidation] which results in increased abundance of Malondialdehyde, in Myocardium (PMID 29274332)
- [Streptozocin results in increased lipid oxidation] which results in increased abundance of Malondialdehyde, in Pancreas (PMID 34455488, 38084638)
- [Streptozocin results in increased lipid oxidation] which results in increased abundance of Malondialdehyde, in Brain (PMID 37354076)
